Organism: Symphalangus syndactylus (Siamang) (Hylobates syndactylus)

Member: Tripartite motif-containing protein 5, gene TRIM5, UniProt Q1ACD6, EC 2.3.2.27
  S-ubiquitinyl-[E2 ubiquitin-conjugating enzyme]-L-cysteine + [acceptor protein]-L-lysine = [E2 ubiquitin-conjugating enzyme]-L-cysteine + N(6)-ubiquitinyl-[acceptor protein]-L-lysine.
  Location: Cytoplasm. Nucleus

Pathway: protein ubiquitination (protein modification) in Symphalangus syndactylus (Siamang) (Hylobates syndactylus).
